Source: MiMeDB, the Microbial Metabolites Database

Reactions (main precursor => main product):
1-Nonadecanoyl-Glycero-3-Phosphate => PA(19:0/18:1(11Z)); enzyme: 1-acyl-sn-glycerol-3-phosphate acyltransferase; found in 1 microbe, among them Escherichia coli; source PathBank
Glycerol 3-phosphate => LysoPA(18:2(9Z,12Z)/0:0); enzyme: Glycerol-3-phosphate acyltransferase; found in 1 microbe, among them Escherichia coli; source PathBank
LysoPA(18:2(9Z,12Z)/0:0) => PA(18:2(9Z,12Z)/18:2(9Z,12Z)); enzyme: 1-acyl-sn-glycerol-3-phosphate acyltransferase; found in 1 microbe, among them Escherichia coli; source PathBank
Glycerol 3-phosphate => LPA(12:0/0:0); enzyme: Glycerol-3-phosphate acyltransferase; found in 1 microbe, among them Escherichia coli; source PathBank
Lauroyl-CoA => PA(12:0/12:0); enzyme: 1-acyl-sn-glycerol-3-phosphate acyltransferase; found in 1 microbe, among them Escherichia coli; source PathBank
LPA(12:0/0:0) => PA(12:0/12:0); enzyme: 1-acyl-sn-glycerol-3-phosphate acyltransferase; found in 1 microbe, among them Escherichia coli; source PathBank
Glycerol 3-phosphate => LysoPA(19:1(9Z)/0:0); enzyme: Glycerol-3-phosphate acyltransferase; found in 1 microbe, among them Escherichia coli; source PathBank
Palmitoleyl-CoA => PA(19:1(9Z)/16:1(9Z)); enzyme: 1-acyl-sn-glycerol-3-phosphate acyltransferase; found in 1 microbe, among them Escherichia coli; source PathBank
LysoPA(19:1(9Z)/0:0) => PA(19:1(9Z)/16:1(9Z)); enzyme: 1-acyl-sn-glycerol-3-phosphate acyltransferase; found in 1 microbe, among them Escherichia coli; source PathBank
LPA(14:0/0:0) => PA(14:0/19:0cycw7); enzyme: 1-acyl-sn-glycerol-3-phosphate acyltransferase; found in 1 microbe, among them Escherichia coli; source PathBank
Glycerol 3-phosphate => LysoPA(15:0cycw5/0:0); enzyme: Glycerol-3-phosphate acyltransferase; found in 1 microbe, among them Escherichia coli; source PathBank
Palmitoleyl-CoA => PA(15:0cycw5/16:1(9Z)); enzyme: 1-acyl-sn-glycerol-3-phosphate acyltransferase; found in 1 microbe, among them Escherichia coli; source PathBank
LysoPA(15:0cycw5/0:0) => PA(15:0cycw5/16:1(9Z)); enzyme: 1-acyl-sn-glycerol-3-phosphate acyltransferase; found in 1 microbe, among them Escherichia coli; source PathBank
9,10-Methylenehexadecanoyl-CoA => PA(15:0cycw5/17:0cycw7); enzyme: 1-acyl-sn-glycerol-3-phosphate acyltransferase; found in 1 microbe, among them Escherichia coli; source PathBank
LysoPA(15:0cycw5/0:0) => PA(15:0cycw5/17:0cycw7); enzyme: 1-acyl-sn-glycerol-3-phosphate acyltransferase; found in 1 microbe, among them Escherichia coli; source PathBank
oleoyl-CoA => PA(15:0cycw5/18:1(9Z)); enzyme: 1-acyl-sn-glycerol-3-phosphate acyltransferase; found in 1 microbe, among them Escherichia coli; source PathBank
LysoPA(15:0cycw5/0:0) => PA(15:0cycw5/18:1(9Z)); enzyme: 1-acyl-sn-glycerol-3-phosphate acyltransferase; found in 1 microbe, among them Escherichia coli; source PathBank
11,12-Methyleneoctadecanoyl-CoA => PA(15:0cycw5/19:0cycw7); enzyme: 1-acyl-sn-glycerol-3-phosphate acyltransferase; found in 1 microbe, among them Escherichia coli; source PathBank
LysoPA(15:0cycw5/0:0) => PA(15:0cycw5/19:0cycw7); enzyme: 1-acyl-sn-glycerol-3-phosphate acyltransferase; found in 1 microbe, among them Escherichia coli; source PathBank
Glycerol 3-phosphate => LysoPA(19:0cycw7/0:0); enzyme: Glycerol-3-phosphate acyltransferase; found in 1 microbe, among them Escherichia coli; source PathBank
Tetradecanoyl-CoA => PA(19:0cycw7/14:0); enzyme: 1-acyl-sn-glycerol-3-phosphate acyltransferase; found in 1 microbe, among them Escherichia coli; source PathBank
LysoPA(19:0cycw7/0:0) => PA(19:0cycw7/14:0); enzyme: 1-acyl-sn-glycerol-3-phosphate acyltransferase; found in 1 microbe, among them Escherichia coli; source PathBank
9,10-Methylenetetradecanoyl-CoA => PA(19:0cycw7/15:0cycw5); enzyme: 1-acyl-sn-glycerol-3-phosphate acyltransferase; found in 1 microbe; source PathBank
LysoPA(19:0cycw7/0:0) => PA(19:0cycw7/15:0cycw5); enzyme: 1-acyl-sn-glycerol-3-phosphate acyltransferase; found in 1 microbe, among them Escherichia coli; source PathBank
1-hexadecanoyl-sn-glycerol 3-phosphate => PA(16:0/17:0cycw7); enzyme: 1-acyl-sn-glycerol-3-phosphate acyltransferase; found in 1 microbe, among them Escherichia coli; source PathBank
Palmitoleyl-CoA => PA(19:0cycw7/16:1(9Z)); enzyme: 1-acyl-sn-glycerol-3-phosphate acyltransferase; found in 1 microbe, among them Escherichia coli; source PathBank
LysoPA(19:0cycw7/0:0) => PA(19:0cycw7/16:1(9Z)); enzyme: 1-acyl-sn-glycerol-3-phosphate acyltransferase; found in 1 microbe, among them Escherichia coli; source PathBank
9,10-Methylenehexadecanoyl-CoA => PA(19:0cycw7/17:0cycw7); enzyme: 1-acyl-sn-glycerol-3-phosphate acyltransferase; found in 1 microbe, among them Escherichia coli; source PathBank
LysoPA(19:0cycw7/0:0) => PA(19:0cycw7/17:0cycw7); enzyme: 1-acyl-sn-glycerol-3-phosphate acyltransferase; found in 1 microbe, among them Escherichia coli; source PathBank
LPA(16:1(9Z)/0:0) => PA(16:1(9Z)/15:0cycw5); enzyme: 1-acyl-sn-glycerol-3-phosphate acyltransferase; found in 1 microbe, among them Escherichia coli; source PathBank
Glycerol 3-phosphate => LysoPA(17:0cycw7/0:0); enzyme: Glycerol-3-phosphate acyltransferase; found in 1 microbe, among them Escherichia coli; source PathBank
oleoyl-CoA => PA(17:0cycw7/18:1(9Z)); enzyme: 1-acyl-sn-glycerol-3-phosphate acyltransferase; found in 1 microbe, among them Escherichia coli; source PathBank
LysoPA(17:0cycw7/0:0) => PA(17:0cycw7/18:1(9Z)); enzyme: 1-acyl-sn-glycerol-3-phosphate acyltransferase; found in 1 microbe, among them Escherichia coli; source PathBank
11,12-Methyleneoctadecanoyl-CoA => PA(17:0cycw7/19:0cycw7); enzyme: 1-acyl-sn-glycerol-3-phosphate acyltransferase; found in 1 microbe; source PathBank
LysoPA(17:0cycw7/0:0) => PA(17:0cycw7/19:0cycw7); enzyme: 1-acyl-sn-glycerol-3-phosphate acyltransferase; found in 1 microbe, among them Escherichia coli; source PathBank
LPA(18:1(9Z)/0:0) => PA(18:1(9Z)/15:0cycw5); enzyme: 1-acyl-sn-glycerol-3-phosphate acyltransferase; found in 1 microbe, among them Escherichia coli; source PathBank
LPA(16:1(9Z)/0:0) => PA(16:1(9Z)/17:0cycw7); enzyme: 1-acyl-sn-glycerol-3-phosphate acyltransferase; found in 1 microbe, among them Escherichia coli; source PathBank
LPA(16:1(9Z)/0:0) => PA(16:1(9Z)/19:0cycw7); enzyme: 1-acyl-sn-glycerol-3-phosphate acyltransferase; found in 1 microbe, among them Escherichia coli; source PathBank
LPA(18:1(9Z)/0:0) => PA(18:1(9Z)/17:0cycw7); enzyme: 1-acyl-sn-glycerol-3-phosphate acyltransferase; found in 1 microbe, among them Escherichia coli; source PathBank
9,10-Methylenetetradecanoyl-CoA => PA(17:0cycw7/15:0cycw5); enzyme: 1-acyl-sn-glycerol-3-phosphate acyltransferase; found in 1 microbe, among them Escherichia coli; source PathBank
LysoPA(17:0cycw7/0:0) => PA(17:0cycw7/15:0cycw5); enzyme: 1-acyl-sn-glycerol-3-phosphate acyltransferase; found in 1 microbe, among them Escherichia coli; source PathBank
palmitoyl-CoA => PA(17:0cycw7/16:0); enzyme: 1-acyl-sn-glycerol-3-phosphate acyltransferase; found in 1 microbe, among them Escherichia coli; source PathBank
LysoPA(17:0cycw7/0:0) => PA(17:0cycw7/16:0); enzyme: 1-acyl-sn-glycerol-3-phosphate acyltransferase; found in 1 microbe, among them Escherichia coli; source PathBank
Palmitoleyl-CoA => PA(17:0cycw7/16:1(9Z)); enzyme: 1-acyl-sn-glycerol-3-phosphate acyltransferase; found in 1 microbe, among them Escherichia coli; source PathBank
LysoPA(17:0cycw7/0:0) => PA(17:0cycw7/16:1(9Z)); enzyme: 1-acyl-sn-glycerol-3-phosphate acyltransferase; found in 1 microbe, among them Escherichia coli; source PathBank
9,10-Methylenehexadecanoyl-CoA => PA(17:0cycw7/17:0cycw7); enzyme: 1-acyl-sn-glycerol-3-phosphate acyltransferase; found in 1 microbe, among them Escherichia coli; source PathBank
LysoPA(17:0cycw7/0:0) => PA(17:0cycw7/17:0cycw7); enzyme: 1-acyl-sn-glycerol-3-phosphate acyltransferase; found in 1 microbe, among them Escherichia coli; source PathBank
Glycerol 3-phosphate => LPA(10:0/0:0); enzyme: Glycerol-3-phosphate acyltransferase; found in 1 microbe, among them Escherichia coli; source PathBank
decanoyl-CoA => PA(10:0/10:0); enzyme: 1-acyl-sn-glycerol-3-phosphate acyltransferase; found in 1 microbe, among them Escherichia coli; source PathBank
LPA(10:0/0:0) => PA(10:0/10:0); enzyme: 1-acyl-sn-glycerol-3-phosphate acyltransferase; found in 1 microbe, among them Escherichia coli; source PathBank
1-hexadecanoyl-sn-glycerol 3-phosphate => PA(16:0/12:0(3-OH)); enzyme: 1-acyl-sn-glycerol-3-phosphate acyltransferase; found in 1 microbe, among them Escherichia coli; source PathBank
1-hexadecanoyl-sn-glycerol 3-phosphate => PA(16:0/15:0); enzyme: 1-acyl-sn-glycerol-3-phosphate acyltransferase; found in 1 microbe, among them Escherichia coli; source PathBank
Lauroyl-CoA => PA(10:0/12:0); enzyme: 1-acyl-sn-glycerol-3-phosphate acyltransferase; found in 1 microbe, among them Escherichia coli; source PathBank
LPA(10:0/0:0) => PA(10:0/12:0); enzyme: 1-acyl-sn-glycerol-3-phosphate acyltransferase; found in 1 microbe, among them Escherichia coli; source PathBank
Tetradecanoyl-CoA => PA(10:0/14:0); enzyme: 1-acyl-sn-glycerol-3-phosphate acyltransferase; found in 1 microbe, among them Escherichia coli; source PathBank
LPA(10:0/0:0) => PA(10:0/14:0); enzyme: 1-acyl-sn-glycerol-3-phosphate acyltransferase; found in 1 microbe, among them Escherichia coli; source PathBank
Stearoyl-CoA => PA(16:0/18:0); enzyme: 1-acyl-sn-glycerol-3-phosphate acyltransferase; found in 1 microbe, among them Escherichia coli; source PathBank
1-hexadecanoyl-sn-glycerol 3-phosphate => PA(16:0/18:0); enzyme: 1-acyl-sn-glycerol-3-phosphate acyltransferase; found in 1 microbe, among them Escherichia coli; source PathBank
LPA(10:0/0:0) => PA(10:0/15:0); enzyme: 1-acyl-sn-glycerol-3-phosphate acyltransferase; found in 1 microbe, among them Escherichia coli; source PathBank
palmitoyl-CoA => PA(10:0/16:0); enzyme: 1-acyl-sn-glycerol-3-phosphate acyltransferase; found in 1 microbe, among them Escherichia coli; source PathBank
LPA(10:0/0:0) => PA(10:0/16:0); enzyme: 1-acyl-sn-glycerol-3-phosphate acyltransferase; found in 1 microbe, among them Escherichia coli; source PathBank

Reaction type: Acylation